RSF complex
Organism: Mus musculus
Complex Portal accession: CPX-463
Also called: Rsf1:Snf2h complex; RSF chromatin-remodeling complex; Xap8:Smarca5 complex; Rsf1:Wcrf135 complex

A nucleosome remodeling complex that participates in chromatin assembly and facilitates DNA transcription. The Rsf1 subunit functions as the histone chaperone through an association with the H3/H4 tetramer and is independent of the histone tails. The histone octamer (composed of H2A, H2B, H3 & H4) is required for the RSF complex to bind DNA. The Smarca5 subunit provides the energy for the nucleosome spacing activity and is dependent on the histone tails.

Properties: Located on the nucleosomes. Unclear whether it binds DNA directly.

Gene Ontology: chromatin organization (GO:0006325); nucleosome assembly (GO:0006334); nucleosome binding (GO:0031491); ATP-dependent chromatin remodeler activity (GO:0140658); histone binding (GO:0042393); nucleus (GO:0005634); chromatin remodeling (GO:0006338); regulation of transcription, DNA-templated (GO:0006355); RSF complex (GO:0031213); histone-dependent DNA binding (GO:0099077)

Components:
1. Rsf1 (UniProt E9PWW9)
2. Smarca5 (SWI/SNF-related matrix-associated actin-dependent regulator of chromatin subfamily A member 5, UniProt Q91ZW3)

EC: 3.6.4
Evidence: biological system reconstruction evidence based on orthology evidence used in manual assertion (ECO:0005544)